One-Carbon Metabolism and Alzheimer’s Disease: Focus on Epigenetics
One-Carbon Metabolism and Alzheimer’s Disease: Focus on Epigenetics. Fabio Coppedè. Curr Genomics. 2010 Jun;11(4):246-260. PMC2930664, Fig. (1). Overview of the folate metabolic pathway

Metabolites: Cys = cysteine; dTMP = deoxythymidine monophosphate; dUMP = deoxyuridine monophosphate; DHF = dihydrofolate; 10- formyl-THF = 10- formyl-tetrahydrofolate; GSH = glutathione; Hcy = homocysteine; Met = methionine; 5-MTHF = 5- methyltetrahydrofolate; 5,10-MTHF = 5,10-methylentetrahydrofolate; SAH = S-adenosylhomocysteine; SAM = S-adenosylmethionine; THF = tetrahydrofolateEnzymes: CBS = cystathionine β-synthase; DNMTs = DNA methyltransferases; MAT = methionine adenosyltransferase; MTHFR = methylenetetrahydrofolate reductase; MTR = methionine synthase; MTRR = methionine synthase reductase; RFC1 = reduced folate carrier.Cofactors: B6 = vitamin B6; B12 = vitamin B12.

Candidate Homo sapiens genes, from OCR of the figure and alias matching: RFC1, CBS, MTR, MTRR, MTHFR, TYMS
